A compound

## Properties
  Formula: C8H13NO3
  Exact mass: 171.0895
  Mol weight: 171.19

## Reactions
  Butyryl-[acp] + S-Adenosyl-L-methionine <=> Acyl-carrier protein + 5'-Methylthioadenosine + this compound (R08939, EC 2.3.1.184)

## Pathways
  Quorum sensing (map02024)
  Biofilm formation - Pseudomonas aeruginosa (map02025)

## Classification
  Lipids > FA  Fatty acyls > FA08 Fatty amides > FA0803 Fatty acyl homoserine lactones

Name of this compound: N-Butyryl-L-homoserine lactone
KEGG compound C11837

## Cross-references
  PubChem: 13999
  ChEBI: 177513 179573 29643
  LIPIDMAPS: LMFA08030002
  PDB-CCD: HL4[PDBj]
  NIKKAJI: J533.613I
